Pathway figure: Ligation of HLA class I molecules by anti-HLA antibodies activates signaling cascades that result in EC survival and proliferation
Paper: Human Leukocyte Antigen Antibodies in Chronic Transplant Vasculopathy - Mechanisms and Pathways. Fang Li, et al. Curr Opin Immunol. ;21(5):557-562. PMC2761494, F2

Caption: Ligation of HLA class I molecules by anti-HLA antibodies activates signaling cascades that result in EC survival and proliferation. Class I mediated EC survival and proliferation involves the activation of two distinct signaling pathways depending upon the antibody concentration. Ligation of class I molecules with high titer antibodies stimulates intracellular signals that synergize with FGF receptors to stimulate cell proliferation via the MAPK signaling pathway. Ligation of class I molecules with low titer antibodies stimulates cell survival and cell proliferation through phosphorylation of Src, FAK and paxillin followed by downstream activation of mTORC1 and mTORC2. Class I ligation leads to the activation of several downstream targets of mTORC1 signaling including S6K at Thr389, S6RP at Ser235/236, and 4E-BP1 at Thr37/46 and increases cell proliferation. Class I mediated activation of mTORC2 promotes cell survival by activating Akt at Ser473 and upregulating Bcl-2 and Bcl-xL expression.
